AMP biosynthesis via de novo pathway in Alteromonas mediterranea (strain DSM 17117 / CIP 110805 / LMG 28347 / Deep ecotype)

Class: Purine metabolism

Sub-pathway: AMP from IMP
Step 1 of 2: Adenylosuccinate synthetase, gene purA (MADE_1002935), UniProt B4S195, EC 6.3.4.4
  IMP + L-aspartate + GTP = N(6)-(1,2-dicarboxyethyl)-AMP + GDP + phosphate + 2 H(+) [RHEA:15753]
  Cofactors: Mg(2+)
  Location: Cytoplasm
  Function: Plays an important role in the de novo pathway of purine nucleotide biosynthesis. Catalyzes the first committed step in the biosynthesis of AMP from IMP.
  Evidence for the pathway: by sequence model
